# MAPK

Organism: Bos taurus
Source: iPTMnet
Note: the organism is that of the substrates

Substrates (phosphorylation sites) (2):
- MARCKS (myristoylated alanine rich protein kinase C substrate): S117 (UniProt); PMID 8034575
- MBP (myelin basic protein): T97 (UniProt); PMID 1700979
